One proposed mechanism for how vascular endothelial growth factor/neuropilin (VEGF/NRP) signaling impacts cancer stem cell (CSC) function independently of VEGFRs
VEGF/Neuropilin Signaling in Cancer Stem Cells. Arthur M. Mercurio. Int J Mol Sci. 2019 Feb;20(3):490. PMC6387347, F1

One proposed mechanism for how vascular endothelial growth factor/neuropilin (VEGF/NRP) signaling impacts cancer stem cell (CSC) function independently of VEGFRs. Oncogenic transformation and conditions in the tumor microenvironment result in the establishment of autocrine VEGF/NRP2 signaling in tumor cells that contributes to the genesis of a CSC phenotype. VEGF/NRP2 signaling facilitates α6β1 integrin engagement with laminins such as laminin 511 in a CSC niche. Signaling through this integrin activates a focal adhesion kinase/Ras pathway that promotes the Gli1-mediated expression of B lymphoma Mo-MLV insertion region 1 homolog (BMI-1), a stem cell factor. VEGF/NRP2 signaling also promotes the repression of LATS by Rac1 and the consequent activation of the stem cell factor and Hippo effector TAZ. The convergence of these signaling pathways contributes to the acquisition of stem cell properties including self-renewal, survival, and chemoresistance.

Automatic matches of the figure's words to Homo sapiens gene names (unchecked): NRP2, RAC1, GLI1, BMI1
